Type: protein
Organism: Homo sapiens

Curated causal relations that act on it:
- DZIP3 (E3 ubiquitin-protein ligase DZIP3) up-regulates the activity of [this protein] by monoubiquitination at Lys119 (IQAVLLPkKTESHHK).
  Evidence (PMID 18206970; Homo sapiens, HEK-293 cell): 2A-HUB catalyzes monoubiquitination of H2A at lysine 119, functioning as a combinatoric component of the repression machinery required for specific gene regulation programs. Thus, 2A-HUB mediates a selective repression of a specific set of chemokine genes in macrophages, critically modulating migratory responses to TLR activation. H2A monoubiquitination acts to prevent FACT recruitment at the transcriptional promoter region, blocking RNA polymerase II release at the early stage of elongation.
- RPS6KA5 (Ribosomal protein S6 kinase alpha-5) up-regulates [this protein] by phosphorylation at Ser2 (sGRGKQGG).
  Evidence (PMID 15010469; Homo sapiens): We found that msk1 phosphorylated histone h2a on serine 1, and mutation of serine 1 to alanine blocked the inhibition of transcription by msk1.
- SLBP (Histone RNA hairpin-binding protein) increases the expression of [this protein] by translation regulation.
  Evidence (PMID 19155325; Homo sapiens, U2-OS cell): Synthesis of mature histone mRNA requires only a single processing reaction: an endonucleolytic cleavage between a conserved stem-loop and a purine-rich downstream element to form the 3' end. The stem-loop binding protein (SLBP) is required for processing, and following processing, histone mRNA is transported to the cytoplasm, where SLBP participates in translation of the histone mRNA We used radiolabeled probes generated by PCR targeting the open reading frame (ORF) to detect histones H2A, H2B, H3, H4, and H1 and used 7SK snRNA as a loading control (Fig. 2A). The abundance of histone H2A, H2B, H3, and H4 mRNAs is reduced to 37% to 70% of control levels in the SLBP knockdown cells when compared to the C2 control.
- RNF8 (E3 ubiquitin-protein ligase RNF8) up-regulates [this protein] by ubiquitination.
  Evidence (PMID 20551964; Homo sapiens): Rnf8 and ubc13 ubiquitylate h2a and h2ax, but other substrates probably exist.
- BRCC3 (Lys-63-specific deubiquitinase BRCC36) down-regulates [this protein] by deubiquitination.
  Evidence (PMID 20656690; Homo sapiens): Brcc36 regulates the abundance of lys(63)-linked ubiquitin chains at chromatin and that one of its substrates is diubiquitinated histone h2a
- TRPM6 (Transient receptor potential cation channel subfamily M member 6) down-regulates the activity of [this protein] by phosphorylation at Ser2 (sGRGKQGG).
  Evidence (PMID 15010469; in vitro): We found that MSK1 phosphorylated histone H2A on serine 1, and mutation of serine 1 to alanine blocked the inhibition of transcription by MSK1.
- BUB1 (Mitotic checkpoint serine/threonine-protein kinase BUB1) acts, with unknown effect, on [this protein] by phosphorylation at Thr121 (AVLLPKKtESHHKAK).
  Evidence (PMID 19965387; Homo sapiens): the localization of hBub1 kinase usually defines the centromere-specific phosphorylation of H2A-T120. Accordingly, hSgo1 localized along the whole chromosome length in H2B-hBub1deltaN cells (Fig. 6D), indicating that H2A-pT120 plays a predominant role in defining shugoshin localization sites on the human chromosomes

Regulated entity: H2AC11
Identifier: P0C0S8
Protein name: Histone H2A type 1